Regulator: UME6 (part 2 of 2)
Species: Saccharomyces cerevisiae S288C
Database: Saccharomyces Genome Database
Regulator gene: YDR207C, DNA-binding transcriptional regulator UME6

- SDH9 (YJL045W), succinate dehydrogenase SDH9: chromatin immunoprecipitation-chip, cellular response to heat
- IRC8 (YJL051W), Irc8p: chromatin immunoprecipitation-chip, cellular response to heat; chromatin immunoprecipitation-chip
- IKS1 (YJL057C), protein kinase IKS1: chromatin immunoprecipitation-chip, cellular response to heat
- PRY3 (YJL078C), Pry3p: chromatin immunoprecipitation-chip, cellular response to heat
- ARG3 (YJL088W), ornithine carbamoyltransferase: microarray RNA expression level
- SIP4 (YJL089W), Sip4p: chromatin immunoprecipitation-chip
- DPB11 (YJL090C), protein kinase activating protein DPB11: chromatin immunoprecipitation-chip
- SRS2 (YJL092W), DNA helicase SRS2: chromatin immunoprecipitation-chip, cellular response to heat
- MEF2 (YJL102W), mitochondrial elongation factor MEF2: chromatin immunoprecipitation-chip, cellular response to heat
- GSM1 (YJL103C), Zn(II)2Cys6 transcription factor GSM1: chromatin immunoprecipitation-chip, cellular response to heat
- IME2 (YJL106W), protein kinase IME2: chromatin immunoprecipitation-chip, cellular response to heat
- YJL107C, uncharacterized protein: chromatin immunoprecipitation-chip, cellular response to heat
- URA2 (YJL130C), bifunctional carbamoylphosphate synthetase/aspartate transcarbamylase: chromatin immunoprecipitation-chip, cellular response to heat
- INO1 (YJL153C), inositol-3-phosphate synthase INO1: chromatin immunoprecipitation-chip; microarray RNA expression level
- HAL5 (YJL165C), protein kinase HAL5: chromatin immunoprecipitation-chip, cellular response to heat
- OPT1 (YJL212C), oligopeptide transporter OPT1: chromatin immunoprecipitation-chip, cellular response to heat
- HXT8 (YJL214W), hexose transporter HXT8: chromatin immunoprecipitation-chip, cellular response to heat
- MPP10 (YJR002W), rRNA-processing protein MPP10: chromatin immunoprecipitation-chip, cellular response to heat
- LSO1 (YJR005C-A), Lso1p: chromatin immunoprecipitation-chip, cellular response to heat
- POL31 (YJR006W), DNA-directed DNA polymerase delta subunit POL31: chromatin immunoprecipitation-chip, cellular response to heat
- MET3 (YJR010W), sulfate adenylyltransferase: chromatin immunoprecipitation-chip, cellular response to heat
- YJR029W, gag-pol fusion protein: microarray RNA expression level
- CYC1 (YJR048W), cytochrome c isoform 1: chromatin immunoprecipitation-chip, cellular response to heat
- RPL43B (YJR094W-A), 60S ribosomal protein eL43 RPL43B: chromatin immunoprecipitation-chip, cellular response to heat
- SFC1 (YJR095W), Sfc1p: chromatin immunoprecipitation-chip, cellular response to heat
- YJR096W, aldo-keto reductase superfamily protein: chromatin immunoprecipitation-chip, cellular response to heat
- URA8 (YJR103W), CTP synthase URA8: chromatin immunoprecipitation-chip, cellular response to heat
- SOD1 (YJR104C), superoxide dismutase SOD1: chromatin immunoprecipitation-chip, cellular response to heat
- ADO1 (YJR105W), adenosine kinase: chromatin immunoprecipitation-chip, cellular response to heat
- CPA2 (YJR109C), carbamoyl-phosphate synthase (glutamine-hydrolyzing) CPA2: chromatin immunoprecipitation-chip, cellular response to heat
- RSM7 (YJR113C), mitochondrial 37S ribosomal protein uS7m RSM7: chromatin immunoprecipitation-chip, cellular response to heat
- YJR115W, uncharacterized protein: chromatin immunoprecipitation-chip, cellular response to heat
- RSF2 (YJR127C), Rsf2p: chromatin immunoprecipitation-chip, cellular response to heat
- CAP1 (YKL007W), Cap1p: chromatin immunoprecipitation-chip, cellular response to heat
- PUT3 (YKL015W), Put3p: chromatin immunoprecipitation-chip, cellular response to heat; microarray RNA expression level
- UGP1 (YKL035W), UTP glucose-1-phosphate uridylyltransferase: chromatin immunoprecipitation-chip, cellular response to heat
- AIM26 (YKL037W), Aim26p: chromatin immunoprecipitation-chip, cellular response to heat
- SFK1 (YKL051W), Sfk1p: chromatin immunoprecipitation-chip, cellular response to heat
- ASK1 (YKL052C), Ask1p: chromatin immunoprecipitation-chip, cellular response to heat
- YKL063C, uncharacterized protein: chromatin immunoprecipitation-chip, cellular response to heat
- LHS1 (YKL073W), Hsp70 family chaperone LHS1: chromatin immunoprecipitation-chip, cellular response to heat
- MUD2 (YKL074C), Mud2p: chromatin immunoprecipitation-chip, cellular response to heat
- DHR2 (YKL078W), RNA helicase: chromatin immunoprecipitation-chip
- MDH1 (YKL085W), malate dehydrogenase MDH1: chromatin immunoprecipitation-chip, cellular response to heat
- CWP1 (YKL096W), Cwp1p: chromatin immunoprecipitation-chip, cellular response to heat
- YPK1 (YKL126W), serine/threonine protein kinase YPK1: chromatin immunoprecipitation-chip, cellular response to heat
- AVT3 (YKL146W), Avt3p: chromatin immunoprecipitation-chip, cellular response to heat
- SDH1 (YKL148C), succinate dehydrogenase flavoprotein subunit SDH1: chromatin immunoprecipitation-chip, cellular response to heat
- PIR3 (YKL163W), beta-1,3-glucan linked protein: chromatin immunoprecipitation-chip, cellular response to heat
- STE3 (YKL178C), Ste3p: chromatin immunoprecipitation-chip, cellular response to heat
- MNN4 (YKL201C), Mnn4p: chromatin immunoprecipitation-chip, cellular response to heat
- JEN1 (YKL217W), monocarboxylate/H+ symporter: chromatin immunoprecipitation-chip, cellular response to heat
- FOX2 (YKR009C), bifunctional hydroxyacyl-CoA dehydrogenase/enoyl-CoA hydratase FOX2: chromatin immunoprecipitation-chip, cellular response to heat; chromatin immunoprecipitation-chip; microarray RNA expression level
- YSR3 (YKR053C), sphinganine kinase YSR3: chromatin immunoprecipitation-chip, cellular response to heat
- PTR2 (YKR093W), Ptr2p: chromatin immunoprecipitation-chip, cellular response to heat
- RPL40B (YKR094C), ubiquitin-60S ribosomal protein eL40 RPL40B fusion protein: chromatin immunoprecipitation-chip, cellular response to heat
- YEH1 (YLL012W), sterol esterase: chromatin immunoprecipitation-chip, cellular response to heat
- KNS1 (YLL019C), serine/threonine protein kinase KNS1: chromatin immunoprecipitation-chip
- FRA1 (YLL029W), aminopeptidase P: chromatin immunoprecipitation-chip, cellular response to heat; chromatin immunoprecipitation-chip
- GPI13 (YLL031C), mannose-ethanolamine phosphotransferase GPI13: chromatin immunoprecipitation-chip
- UBI4 (YLL039C), ubiquitin: chromatin immunoprecipitation-chip, cellular response to heat; chromatin immunoprecipitation-chip; microarray RNA expression level
- RNP1 (YLL046C), Rnp1p: chromatin immunoprecipitation-chip
- YLL047W: microarray RNA expression level
- COF1 (YLL050C), cofilin: chromatin immunoprecipitation-chip, cellular response to heat
- AQY2 (YLL052C), Aqy2p: chromatin immunoprecipitation-chip, cellular response to heat
- YLL066W-B, uncharacterized protein: chromatin immunoprecipitation-chip, cellular response to heat
- UBR2 (YLR024C), putative ubiquitin-protein ligase UBR2: chromatin immunoprecipitation-chip, cellular response to heat
- SNF7 (YLR025W), ESCRT-III subunit protein SNF7: chromatin immunoprecipitation-chip, cellular response to heat
- SMF3 (YLR034C), putative divalent metal ion transporter SMF3: chromatin immunoprecipitation-chip, cellular response to heat
- YLR035C-A, gag-pol fusion protein: microarray RNA expression level
- RPL10 (YLR075W), 60S ribosomal protein uL16 RPL10: chromatin immunoprecipitation-chip, cellular response to heat
- GAL2 (YLR081W), galactose permease GAL2: chromatin immunoprecipitation-chip, cellular response to heat
- XDJ1 (YLR090W), Xdj1p: chromatin immunoprecipitation-chip, cellular response to heat
- GIS3 (YLR094C), Gis3p: chromatin immunoprecipitation-chip, cellular response to heat
- IOC2 (YLR095C), Ioc2p: chromatin immunoprecipitation-chip, cellular response to heat
- ACE2 (YLR131C), DNA-binding transcription factor ACE2: chromatin immunoprecipitation-chip, cellular response to heat
- YLR152C, uncharacterized protein: chromatin immunoprecipitation-chip, cellular response to heat
- YLR154C-H, uncharacterized protein: chromatin immunoprecipitation-chip, cellular response to heat
- YLR156C-A, uncharacterized protein: chromatin immunoprecipitation-chip, cellular response to heat
- YLR157C-B, gag-pol fusion protein: microarray RNA expression level
- YLR157C-C, uncharacterized protein: chromatin immunoprecipitation-chip, cellular response to heat
- YLR159C-A, uncharacterized protein: chromatin immunoprecipitation-chip, cellular response to heat
- FRE1 (YLR214W), ferric/cupric-chelate reductase: microarray RNA expression level
- HSP60 (YLR259C), chaperone ATPase HSP60: chromatin immunoprecipitation-chip, cellular response to heat
- TMA7 (YLR262C-A), Tma7p: chromatin immunoprecipitation-chip
- RED1 (YLR263W), Red1p: chromatin immunoprecipitation-chip
- YLR264C-A, uncharacterized protein: chromatin immunoprecipitation-chip, cellular response to heat
- ATP14 (YLR295C), F1F0 ATP synthase subunit h: chromatin immunoprecipitation-chip
- YLR297W, uncharacterized protein: chromatin immunoprecipitation-chip; microarray RNA expression level
- MRPL15 (YLR312W-A), mitochondrial 54S ribosomal protein mL57 MRPL15: chromatin immunoprecipitation-chip, cellular response to heat
- CDC3 (YLR314C), septin CDC3: chromatin immunoprecipitation-chip
- RPL26A (YLR344W), 60S ribosomal protein uL24 RPL26A: chromatin immunoprecipitation-chip, cellular response to heat
- CIS1 (YLR346C), Cis1p: chromatin immunoprecipitation-chip, cellular response to heat
- NIT3 (YLR351C), putative hydrolase: chromatin immunoprecipitation-chip, cellular response to heat
- LUG1 (YLR352W), Lug1p: chromatin immunoprecipitation-chip, cellular response to heat
- TAL1 (YLR354C), sedoheptulose-7-phosphate:D-glyceraldehyde-3-phosphate transaldolase TAL1: chromatin immunoprecipitation-chip, cellular response to heat
- ATP10 (YLR393W), Atp10p: microarray RNA expression level
- CST9 (YLR394W), SUMO ligase CST9: chromatin immunoprecipitation-chip, cellular response to heat
- YLR412C-A, uncharacterized protein: chromatin immunoprecipitation-chip, cellular response to heat
- INA1 (YLR413W), Ina1p: chromatin immunoprecipitation-chip, cellular response to heat
- PUN1 (YLR414C), Pun1p: chromatin immunoprecipitation-chip, cellular response to heat
- YLR415C, uncharacterized protein: chromatin immunoprecipitation-chip, cellular response to heat
- DIF1 (YLR437C), Dif1p: chromatin immunoprecipitation-chip
- CAR2 (YLR438W), ornithine-oxo-acid transaminase: chromatin immunoprecipitation-chip; microarray RNA expression level
- YLR460C, uncharacterized protein: chromatin immunoprecipitation-chip, cellular response to heat
- YLR466C-B: chromatin immunoprecipitation-chip, cellular response to heat
- CAT2 (YML042W), carnitine O-acetyltransferase CAT2: chromatin immunoprecipitation-chip, cellular response to heat; chromatin immunoprecipitation-chip
- RRN11 (YML043C), Rrn11p: chromatin immunoprecipitation-chip, cellular response to heat; chromatin immunoprecipitation-chip
- SML1 (YML058W), ribonucleotide reductase inhibiting protein SML1: chromatin immunoprecipitation-chip, cellular response to heat
- TSL1 (YML100W), trehalose 6-phosphate synthase/phosphatase complex subunit: chromatin immunoprecipitation-chip, cellular response to heat; microarray RNA expression level
- YML100W-A, uncharacterized protein: chromatin immunoprecipitation-chip, cellular response to heat
- CUE4 (YML101C), Cue4p: chromatin immunoprecipitation-chip, cellular response to heat
- VAN1 (YML115C), Van1p: chromatin immunoprecipitation-chip, cellular response to heat
- YML119W, uncharacterized protein: chromatin immunoprecipitation-chip, cellular response to heat
- COS3 (YML132W), Cos3p: microarray RNA expression level
- HXT2 (YMR011W), hexose transporter HXT2: chromatin immunoprecipitation-chip, cellular response to heat
- ERG5 (YMR015C), C-22 sterol desaturase: chromatin immunoprecipitation-chip, cellular response to heat
- EIS1 (YMR031C), Eis1p: chromatin immunoprecipitation-chip, cellular response to heat
- HOF1 (YMR032W), formin-binding protein HOF1: chromatin immunoprecipitation-chip, cellular response to heat
- SUB1 (YMR039C), chromatin-binding transcription coactivator SUB1: chromatin immunoprecipitation-chip
- YET2 (YMR040W), Yet2p: chromatin immunoprecipitation-chip, cellular response to heat; chromatin immunoprecipitation-chip
- YMR045C, gag-pol fusion protein: microarray RNA expression level
- YMR046C, gag protein: microarray RNA expression level
- YMR046W-A: microarray RNA expression level
- YMR050C, gag-pol fusion protein: microarray RNA expression level
- AAC1 (YMR056C), ADP/ATP carrier protein AAC1: chromatin immunoprecipitation-chip, cellular response to heat
- FET3 (YMR058W), ferroxidase FET3: microarray RNA expression level
- NAT4 (YMR069W), N-terminal L-serine N(alpha)-acetyltransferase NatD: chromatin immunoprecipitation-chip, cellular response to heat
- MOT3 (YMR070W), Mot3p: chromatin immunoprecipitation-chip, cellular response to heat
- ADH3 (YMR083W), alcohol dehydrogenase ADH3: chromatin immunoprecipitation-chip, cellular response to heat
- SNO1 (YMR095C), putative pyridoxal 5'-phosphate synthase: microarray RNA expression level
- SNZ1 (YMR096W), pyridoxine biosynthesis protein SNZ1: microarray RNA expression level
- SRT1 (YMR101C), ditrans,polycis-polyprenyl diphosphate synthase: chromatin immunoprecipitation-chip; microarray RNA expression level
- PGM2 (YMR105C), phosphoglucomutase PGM2: chromatin immunoprecipitation-chip, cellular response to heat
- YMR105W-A, uncharacterized protein: chromatin immunoprecipitation-chip, cellular response to heat
- SPG4 (YMR107W), Spg4p: chromatin immunoprecipitation-chip, cellular response to heat
- NCW1 (YMR122W-A), Ncw1p: chromatin immunoprecipitation-chip, cellular response to heat
- ECM16 (YMR128W), ATP-dependent RNA helicase ECM16: chromatin immunoprecipitation-chip, cellular response to heat
- REC114 (YMR133W), Rec114p: microarray RNA expression level
- GAT2 (YMR136W), Gat2p: chromatin immunoprecipitation-chip, cellular response to heat
- RPS16A (YMR143W), 40S ribosomal protein uS9 RPS16A: chromatin immunoprecipitation-chip, cellular response to heat
- NDE1 (YMR145C), NADH-ubiquinone reductase (H(+)-translocating) NDE1: chromatin immunoprecipitation-chip, cellular response to heat
- TIF34 (YMR146C), translation initiation factor eIF3 subunit i: chromatin immunoprecipitation-chip, cellular response to heat
- LDO45 (YMR147W), Ldo45p: chromatin immunoprecipitation-chip, cellular response to heat; microarray RNA expression level
- LDO16 (YMR148W), Ldo16p: microarray RNA expression level
- ALD2 (YMR170C), aldehyde dehydrogenase (NAD(+)) ALD2: chromatin immunoprecipitation-chip, cellular response to heat
- HSC82 (YMR186W), Hsp90 family chaperone HSC82: chromatin immunoprecipitation-chip
- ICY1 (YMR195W), Icy1p: chromatin immunoprecipitation-chip, cellular response to heat
- YMR206W, uncharacterized protein: chromatin immunoprecipitation-chip, cellular response to heat
- COA6 (YMR244C-A), Coa6p: chromatin immunoprecipitation-chip, cellular response to heat
- GTO3 (YMR251W), omega-class glutathione transferase: chromatin immunoprecipitation-chip, cellular response to heat
- HOR7 (YMR251W-A), Hor7p: chromatin immunoprecipitation-chip, cellular response to heat
- YMR265C, uncharacterized protein: chromatin immunoprecipitation-chip, cellular response to heat
- RSN1 (YMR266W), Rsn1p: chromatin immunoprecipitation-chip, cellular response to heat
- ATR2 (YMR279C), Atr2p: chromatin immunoprecipitation-chip, cellular response to heat
- CAT8 (YMR280C), DNA-binding transcription factor CAT8: chromatin immunoprecipitation-chip, cellular response to heat; chromatin immunoprecipitation-chip
- GPI12 (YMR281W), N-acetylglucosaminylphosphatidylinositol deacetylase: chromatin immunoprecipitation-chip
- TDA1 (YMR291W), protein kinase TDA1: chromatin immunoprecipitation-chip, cellular response to heat
- YMR306C-A: microarray RNA expression level
- FKS3 (YMR306W), putative 1,3-beta-D-glucan synthase: chromatin immunoprecipitation-chip, cellular response to heat
- SPO1 (YNL012W), putative carboxylic ester hydrolase: microarray RNA expression level
- HEF3 (YNL014W), translation elongation factor EF-3: chromatin immunoprecipitation-chip, cellular response to heat
- HHF2 (YNL030W), histone H4: chromatin immunoprecipitation-chip, cellular response to heat
- HHT2 (YNL031C), histone H3: chromatin immunoprecipitation-chip, cellular response to heat
- NST1 (YNL091W), Nst1p: chromatin immunoprecipitation-chip, cellular response to heat
- YNL092W, S-adenosylmethionine-dependent methyltransferase: chromatin immunoprecipitation-chip, cellular response to heat
- APP1 (YNL094W), phosphatidate phosphatase APP1: chromatin immunoprecipitation-chip, cellular response to heat
- RPS7B (YNL096C), 40S ribosomal protein eS7 RPS7B: chromatin immunoprecipitation-chip, cellular response to heat
- DCP2 (YNL118C), decapping enzyme complex catalytic subunit: chromatin immunoprecipitation-chip, cellular response to heat
- PGA2 (YNL149C), Pga2p: chromatin immunoprecipitation-chip, cellular response to heat; chromatin immunoprecipitation-chip
- CUZ1 (YNL155W), Cuz1p: microarray RNA expression level
- RPS3 (YNL178W), 40S ribosomal protein uS3 RPS3: chromatin immunoprecipitation-chip, cellular response to heat
- DUG3 (YNL191W), glutamine amidotransferase subunit DUG3: chromatin immunoprecipitation-chip, cellular response to heat
- YNL193W, uncharacterized protein: chromatin immunoprecipitation-chip, cellular response to heat
- YNL194C, uncharacterized protein: chromatin immunoprecipitation-chip, cellular response to heat
- PPN2 (YNL217W), putative serine/threonine-protein phosphatase: chromatin immunoprecipitation-chip, cellular response to heat
- ALP1 (YNL270C), arginine permease ALP1: chromatin immunoprecipitation-chip, cellular response to heat
- BNI1 (YNL271C), formin BNI1: chromatin immunoprecipitation-chip, cellular response to heat
- CLA4 (YNL298W), serine/threonine protein kinase CLA4: chromatin immunoprecipitation-chip, cellular response to heat
- YPT11 (YNL304W), Rab family GTPase YPT11: chromatin immunoprecipitation-chip, cellular response to heat
- BXI1 (YNL305C), Bxi1p: chromatin immunoprecipitation-chip, cellular response to heat
- COS1 (YNL336W), Cos1p: microarray RNA expression level
- YRF1-6 (YNL339C), Y' element ATP-dependent helicase protein 1 copy 6: chromatin immunoprecipitation-chip, cellular response to heat
- NRM1 (YNR009W), Nrm1p: chromatin immunoprecipitation-chip, cellular response to heat
- YNR014W, uncharacterized protein: chromatin immunoprecipitation-chip, cellular response to heat
- SMM1 (YNR015W), tRNA-dihydrouridine(20) synthase (NAD(+)): chromatin immunoprecipitation-chip, cellular response to heat
- ARE2 (YNR019W), sterol acyltransferase: microarray RNA expression level
- BIO4 (YNR057C), dethiobiotin synthase: microarray RNA expression level
- HTZ1 (YOL012C), histone H2AZ: chromatin immunoprecipitation-chip, cellular response to heat
- YOL014W, uncharacterized protein: chromatin immunoprecipitation-chip, cellular response to heat
- DIS3 (YOL021C), exosome catalytic subunit DIS3: chromatin immunoprecipitation-chip, cellular response to heat
- RPP2A (YOL039W), ribosomal protein P2 RPP2A: chromatin immunoprecipitation-chip, cellular response to heat
- YOL057W, dipeptidyl-peptidase III: chromatin immunoprecipitation-chip, cellular response to heat
- ARG1 (YOL058W), argininosuccinate synthase: chromatin immunoprecipitation-chip, cellular response to heat; microarray RNA expression level
- MDM20 (YOL076W), Mdm20p: chromatin immunoprecipitation-chip, cellular response to heat
- BRX1 (YOL077C), ribosome biogenesis protein BRX1: chromatin immunoprecipitation-chip, cellular response to heat
- YPQ1 (YOL092W), cationic amino acid transporter: chromatin immunoprecipitation-chip
- PKH2 (YOL100W), serine/threonine protein kinase PKH2: chromatin immunoprecipitation-chip
- IZH4 (YOL101C), Izh4p: chromatin immunoprecipitation-chip
- NDJ1 (YOL104C), Ndj1p: microarray RNA expression level
- MDY2 (YOL111C), Mdy2p: chromatin immunoprecipitation-chip, cellular response to heat
- HRP1 (YOL123W), Hrp1p: chromatin immunoprecipitation-chip
- TRM11 (YOL124C), tRNA (guanine-N2-)-methyltransferase: chromatin immunoprecipitation-chip
- MDH2 (YOL126C), malate dehydrogenase MDH2: microarray RNA expression level
- YOL131W, uncharacterized protein: chromatin immunoprecipitation-chip, cellular response to heat; chromatin immunoprecipitation-chip; microarray RNA expression level
- HPF1 (YOL155C), mannoprotein: chromatin immunoprecipitation-chip, cellular response to heat
- HXT11 (YOL156W), hexose transporter HXT11: microarray RNA expression level
- YSP3 (YOR003W), putative subtilisin-like protease YSP3: microarray RNA expression level
- AUS1 (YOR011W), ATP-binding cassette sterol transporter AUS1: chromatin immunoprecipitation-chip, cellular response to heat
- YOR019W, uncharacterized protein: chromatin immunoprecipitation-chip, cellular response to heat
- HSP10 (YOR020C), Hsp10p: chromatin immunoprecipitation-chip, cellular response to heat
- HST3 (YOR025W), NAD-dependent histone deacetylase HST3: chromatin immunoprecipitation-chip, cellular response to heat
- YOR032W-A, uncharacterized protein: chromatin immunoprecipitation-chip, cellular response to heat
- STD1 (YOR047C), Std1p: chromatin immunoprecipitation-chip, cellular response to heat
- TMC1 (YOR052C), Tmc1p: chromatin immunoprecipitation-chip, cellular response to heat
- CRC1 (YOR100C), carnitine:acyl carnitine antiporter: chromatin immunoprecipitation-chip
- RAS1 (YOR101W), Ras family GTPase RAS1: chromatin immunoprecipitation-chip, cellular response to heat; chromatin immunoprecipitation-chip
- LEU9 (YOR108W), 2-isopropylmalate synthase LEU9: chromatin immunoprecipitation-chip, cellular response to heat
- IDH2 (YOR136W), isocitrate dehydrogenase (NAD(+)) IDH2: chromatin immunoprecipitation-chip, cellular response to heat
- PNO1 (YOR145C), Pno1p: chromatin immunoprecipitation-chip, cellular response to heat
- MDM32 (YOR147W), Mdm32p: chromatin immunoprecipitation-chip, cellular response to heat
- PDR5 (YOR153W), ATP-binding cassette multidrug transporter PDR5: chromatin immunoprecipitation-chip, cellular response to heat
- PNS1 (YOR161C), Pns1p: chromatin immunoprecipitation-chip, cellular response to heat
- MPC54 (YOR177C), Mpc54p: chromatin immunoprecipitation-chip, cellular response to heat
- YOR186W, uncharacterized protein: chromatin immunoprecipitation-chip, cellular response to heat
- YOR192C-B, gag-pol fusion protein: chromatin immunoprecipitation-chip, cellular response to heat; microarray RNA expression level
- YOR268C, uncharacterized protein: chromatin immunoprecipitation-chip, cellular response to heat
- MOD5 (YOR274W), tRNA dimethylallyltransferase: chromatin immunoprecipitation-chip, cellular response to heat
- RRP36 (YOR287C), rRNA-processing protein RRP36: chromatin immunoprecipitation-chip, cellular response to heat
- SNF2 (YOR290C), SWI/SNF catalytic subunit SNF2: chromatin immunoprecipitation-chip, cellular response to heat; chromatin immunoprecipitation-chip
- YPK9 (YOR291W), putative acid anhydride hydrolase: chromatin immunoprecipitation-chip
- YOR302W, uncharacterized protein: chromatin immunoprecipitation-chip, cellular response to heat
- RPL20B (YOR312C), 60S ribosomal protein eL20 RPL20B: chromatin immunoprecipitation-chip, cellular response to heat
- FAA1 (YOR317W), long-chain fatty acid-CoA ligase FAA1: chromatin immunoprecipitation-chip, cellular response to heat
- SNC2 (YOR327C), SNAP receptor SNC2: chromatin immunoprecipitation-chip, cellular response to heat
- PDR10 (YOR328W), ATP-binding cassette multidrug transporter PDR10: chromatin immunoprecipitation-chip, cellular response to heat
- YOR338W, uncharacterized protein: chromatin immunoprecipitation-chip, cellular response to heat; chromatin immunoprecipitation-chip
- CIN1 (YOR349W), Cin1p: chromatin immunoprecipitation-chip, cellular response to heat
- MEK1 (YOR351C), serine/threonine protein kinase MEK1: microarray RNA expression level
- MSC6 (YOR354C), Msc6p: chromatin immunoprecipitation-chip, cellular response to heat; chromatin immunoprecipitation-chip
- GDS1 (YOR355W), Gds1p: chromatin immunoprecipitation-chip
- ALD4 (YOR374W), aldehyde dehydrogenase (NADP(+)) ALD4: chromatin immunoprecipitation-chip, cellular response to heat
- AMF1 (YOR378W), Amf1p: chromatin immunoprecipitation-chip, cellular response to heat
- FRE5 (YOR384W), putative ferric-chelate reductase: chromatin immunoprecipitation-chip, cellular response to heat
- YOR387C, uncharacterized protein: microarray RNA expression level
- FDH1 (YOR388C), formate dehydrogenase (NAD+): chromatin immunoprecipitation-chip, cellular response to heat; microarray RNA expression level
- YOR389W, uncharacterized protein: chromatin immunoprecipitation-chip, cellular response to heat
- CIP1 (YPL014W), Cip1p: chromatin immunoprecipitation-chip, cellular response to heat
- HST2 (YPL015C), histone deacetylase HST2: chromatin immunoprecipitation-chip, cellular response to heat
- SWI1 (YPL016W), Swi1p: chromatin immunoprecipitation-chip, cellular response to heat; chromatin immunoprecipitation-chip; microarray RNA expression level
- IRC15 (YPL017C), Irc15p: chromatin immunoprecipitation-chip; microarray RNA expression level
- CTF19 (YPL018W), Ctf19p: microarray RNA expression level
- RMI1 (YPL024W), Rmi1p: chromatin immunoprecipitation-chip, cellular response to heat
- LGE1 (YPL055C), Lge1p: chromatin immunoprecipitation-chip, cellular response to heat
- YPL068C, uncharacterized protein: chromatin immunoprecipitation-chip, cellular response to heat
- SSU1 (YPL092W), Ssu1p: chromatin immunoprecipitation-chip, cellular response to heat
- CAR1 (YPL111W), arginase: chromatin immunoprecipitation-chip, cellular response to heat; microarray RNA expression level
- IDI1 (YPL117C), isopentenyl-diphosphate delta-isomerase IDI1: chromatin immunoprecipitation-chip, cellular response to heat
- PXA1 (YPL147W), ATP-binding cassette long-chain fatty acid transporter PXA1: chromatin immunoprecipitation-chip, cellular response to heat
- PRM4 (YPL156C), pheromone-regulated protein PRM4: chromatin immunoprecipitation-chip, cellular response to heat
- CDC60 (YPL160W), leucine--tRNA ligase CDC60: chromatin immunoprecipitation-chip
- BEM4 (YPL161C), Bem4p: chromatin immunoprecipitation-chip, cellular response to heat; chromatin immunoprecipitation-chip
- SVS1 (YPL163C), Svs1p: chromatin immunoprecipitation-chip, cellular response to heat
- OYE3 (YPL171C), NADPH dehydrogenase: chromatin immunoprecipitation-chip, cellular response to heat
- UIP4 (YPL186C), Uip4p: chromatin immunoprecipitation-chip, cellular response to heat
- YPL199C, Smr domain-containing protein: chromatin immunoprecipitation-chip, cellular response to heat
- CSM4 (YPL200W), Csm4p: chromatin immunoprecipitation-chip
- YIG1 (YPL201C), Yig1p: chromatin immunoprecipitation-chip
- YAR1 (YPL239W), Yar1p: chromatin immunoprecipitation-chip, cellular response to heat
- HSP82 (YPL240C), Hsp90 family chaperone HSP82: chromatin immunoprecipitation-chip, cellular response to heat
- ATG41 (YPL250C), Atg41p: chromatin immunoprecipitation-chip, cellular response to heat
- YPL257W-B, gag-pol fusion protein: microarray RNA expression level
- APM1 (YPL259C), Apm1p: chromatin immunoprecipitation-chip, cellular response to heat
- SAM3 (YPL274W), bifunctional polyamine/amino acid permease SAM3: chromatin immunoprecipitation-chip, cellular response to heat
- YPL277C, uncharacterized protein: chromatin immunoprecipitation-chip, cellular response to heat
- YRF1-7 (YPL283C), Y' element ATP-dependent helicase protein 1 copy 7: chromatin immunoprecipitation-chip, cellular response to heat
- SUT2 (YPR009W), Sut2p: chromatin immunoprecipitation-chip, cellular response to heat
- RPA135 (YPR010C), DNA-directed RNA polymerase I core subunit RPA135: chromatin immunoprecipitation-chip, cellular response to heat
- ATH1 (YPR026W), alpha,alpha-trehalase ATH1: chromatin immunoprecipitation-chip, cellular response to heat
- APL4 (YPR029C), AP-1 complex subunit gamma: chromatin immunoprecipitation-chip
- CSR2 (YPR030W), Csr2p: chromatin immunoprecipitation-chip
- YPR063C, uncharacterized protein: chromatin immunoprecipitation-chip, cellular response to heat
- TKL1 (YPR074C), transketolase TKL1: chromatin immunoprecipitation-chip, cellular response to heat
- CLB5 (YPR120C), B-type cyclin CLB5: chromatin immunoprecipitation-chip, cellular response to heat
- CUR1 (YPR158W), Cur1p: chromatin immunoprecipitation-chip, cellular response to heat
- YPR159C-A, uncharacterized protein: chromatin immunoprecipitation-chip, cellular response to heat
- TIF3 (YPR163C), Tif3p: chromatin immunoprecipitation-chip
- MMS1 (YPR164W), Mms1p: chromatin immunoprecipitation-chip
